# Zeaxanthin Drug Metabolism (SMP0130886, PW132554)

Organism: Homo sapiens
Category: Metabolite Pathway / Metabolic

## Proteins
Solute carrier organic anion transporter family member 1B1 (SLCO1B1, Q9Y6L6)

## Compounds and other labels in the diagram
Liver; Zeaxanthin

## Summary
Zeaxanthin is a drug that is not metabolized by the human body as determined by current research and biotransformer analysis. Zeaxanthin passes through the liver and is then excreted from the body mainly through the kidney.

## References
PMID 29126136, PMID 10358072, PMID 10601278, PMID 10644574